Ligand: Thbs1
Organism: Rattus norvegicus

Receptors in cell-cell communication lists:
- Cd36 (Platelet glycoprotein 4): listed by ConnectomeDB2025; PMID 10487979, 10772961, 1379600, 21536744, 33997182
- Cd47 (Leukocyte surface antigen CD47): listed by ConnectomeDB2025; inferred from the human pair; PMID 10397731, 11980922, 19004835, 8550562, 9169439
- Itga1 (Integrin alpha-1): listed by ConnectomeDB2025; inferred from the human pair; PMID 40083708
- Itga2b: listed by ConnectomeDB2025; inferred from the human pair; PMID 9169439
- Itga3: listed by ConnectomeDB2025; inferred from the human pair; PMID 10196234
- Itga4: listed by ConnectomeDB2025; inferred from the human pair; PMID 14699013
- Itga6: listed by ConnectomeDB2025; inferred from the human pair; PMID 12909644, 40083708
- Itgav: listed by ConnectomeDB2025; inferred from the human pair; PMID 2478219, 39304722
- Itgb1 (Integrin beta-1): listed by ConnectomeDB2025; inferred from the human pair; PMID 10196234, 12909644, 14699013
- Itgb3 (Integrin beta-3): listed by ConnectomeDB2025; inferred from the human pair; PMID 9169439
- Lrp1 (Prolow-density lipoprotein receptor-related protein 1): listed by ConnectomeDB2025; inferred from the human pair; PMID 14991768, 7775583, 9045712
- Ptprj: listed by ConnectomeDB2025; inferred from the human pair; PMID 22308318
- Scarb2 (Lysosome membrane protein 2): listed by ConnectomeDB2025; inferred from the human pair; PMID 9478926
- Sdc1 (Syndecan-1): listed by ConnectomeDB2025; inferred from the human pair; PMID 11257118
- Sdc4 (Syndecan-4): listed by ConnectomeDB2025; inferred from the human pair; PMID 17879962
- Tgfbr1 (TGF-beta receptor type-1): listed by ConnectomeDB2025; inferred from the human pair; PMID 39304722
- Vldlr (Very low-density lipoprotein receptor): listed by ConnectomeDB2025; inferred from the human pair; PMID 18946489